Reaction: Vitamin B12r + N-Acetylbialaphos = N-Acetyldemethylphosphinothricin tripeptide + Methylcobalamin
Not balanced or not checked.

The same reaction in each source database:
- ModelSEED: Methylcobalamin + N-acetyl-demethyl-PTT = H+ + Vitamin B12r + N-acetyl-PTT

Names: RXN-10839.c

Source identifiers: ModelSEED rxn21150
MetaNetX MNXR175845
